Organism: Homo sapiens
Category: Drug Action

## Compounds and other labels in the diagram
Lornoxicam

Pathway: Lornoxicam Drug Metabolism Action Pathway (SMP0144095, PW145763)